Caption: Overview of the cGAS–STING signaling pathway. The cytosolic DNA receptor cGAS could be activated by both non-self DNA and self DNA including microbial DNA, released mitochondrial DNA, cytosolic micronuclei, and aberrant chromosomal DNA. Mn2+ is also able to activate cGAS, leading to an unconventional catalytic synthesis of 2′3′-cGAMP []. The second messenger 2′3′-cGAMP and other cyclic dinucleotides (CDNs) could cross the cell membrane through gap junction intercellular communication (GJIC) []. Then, 2′3′-cGAMP binds to STING dimers localized at the ER membrane, which leads to profound conformational changes that trigger STING oligomerization and liberation from anchoring factors. STING also can be activated by cGAMP from bacterial and GJIC sources, which establishes a role for STING as an independent pattern recognition receptor. Next, STING translocates from the ER to the Golgi apparatus through ERGIC. During transportation, STING recruits TBK1, thus promoting TBK1 autophosphorylation, and the phosphorylation of STING at the C-terminal tail, which provides a binding site for IRF3. The cGAS–STING signaling pathway not only induces type I IFN and inflammatory signaling responses but also activates other cellular processes including autophagy and apoptosis.
Paper: How the Innate Immune DNA Sensing cGAS–STING Pathway Is Involved in Autophagy. Wanglong Zheng, et al. Int J Mol Sci. 2021 Dec;22(24):13232. PMC8704322, F1
Pathway figure: How the Innate Immune DNA Sensing cGAS–STING Pathway Is Involved in Autophagy
